Relations of Homo sapiens SLC37A1 in Comparative Toxicogenomics Database, through Pathway Commons
Pathway Commons computed the links between genes from records about chemicals. Many just mean that two genes share a chemical or a treatment in the cited papers.

SLC37A1 is affected by 3-Nitrobenzanthrone [PMID 34036453]; CGP 52608 [PMID 28238834]; N(alpha)-methyl-L-tryptophan [PMID 31054353]; all-trans-retinoic acid [PMID 33167477]; aristolochic acid A [PMID 33212167]; benzo[a]pyrene [PMID 27901495]; benzo[e]pyrene [PMID 30157460]; cisplatin [PMID 27392435]; methapyrilene [PMID 30157460]; nickel sulfate [PMID 22714537]; perfluorohexanesulfonic acid [PMID 25812627]; perfluorononanoic acid [PMID 25812627]; perfluorooctane-1-sulfonic acid [PMID 25812627]; perfluorooctanoic acid [PMID 25812627]; valproic acid [PMID 24383497, 29154799]; zidovudine [PMID 24292225]; zoledronic acid [PMID 24714768].
SLC37A1 is in a complex with RORA.